bursehernin 5'-monooxygenase
KEGG ortholog K21205
Symbol: CYP71CU1
EC: 1.14.14.131

Reactions catalysed:
  Bursehernin + [Reduced NADPH---hemoprotein reductase] + Oxygen <=> (-)-5'-Demethylyatein + [Oxidized NADPH---hemoprotein reductase] + H2O (R11211)

Pathways:
  Biosynthesis of various plant secondary metabolites (map00999)
  Metabolic pathways (map01100)
  Biosynthesis of secondary metabolites (map01110)

Modules:
  Podophyllotoxin biosynthesis, coniferyl alcohol => podophyllotoxin (M00902)

Functional classification:
  KEGG Orthology (KO) > Brite Hierarchies > Protein families: metabolism > Cytochrome P450
  Enzymes > 1. Oxidoreductases > 1.14  Acting on paired donors, with incorporation or reduction of molecular oxygen > 1.14.14  With reduced flavin or flavoprotein as one donor, and incorporation of one atom of oxygen into the other donor > 1.14.14.131  bursehernin 5'-monooxygenase
  Cytochrome P450 > Cytochrome P450, plant type > CYP71 family

References:
  Lau W and Sattely ES. Six enzymes from mayapple that complete the biosynthetic pathway to the etoposide aglycone. Science 349:1224-8 (2015) doi:10.1126/science.aac7202
